Ligand: AT3G16370
Organism: Arabidopsis thaliana

Receptors in cell-cell communication lists:
AT1G55260: listed by PlantPhoneDB; from STRING
BRL2 (Serine/threonine-protein kinase BRI1-like 2): listed by PlantPhoneDB; from STRING; from IntAct; from BIOGRID
LTPG2 (Non-specific lipid transfer protein GPI-anchored 2): listed by PlantPhoneDB; from STRING